Pathway figure: Mechanism of D-TT-BMSCs inhibiting ferroptosis to repair the wound
Paper: δ-Tocotrienol preconditioning improves the capability of bone marrow-derived mesenchymal stem cells in promoting wound healing by inhibiting BACH1-related ferroptosis. Xiao He, et al. Cell Death Discov. 2023;9(NA):349. PMC10516898, F15
Candidate Homo sapiens genes, from OCR of the figure and alias matching: BACH1, SLC7A11, SLC40A1, FTH1, HMOX1, GPX4

Caption: By inhibiting the transcription of erastin-induced protective genes, BACH1 promotes ferroptosis. These genes, which include Hmox1, Slc7a11, Fth1, Ftl1, and Slc40a1, were related to the production of GSH and the intracellular metabolism of labile iron. RSL3 is a ferroptosis inducer and works by preventing the expression of GPX4. δ-TT-BMSCs reduce lipid peroxidation damage by down-regulating BACH1 expression and activating the PI3K/AKT signaling pathway to inhibit ferroptosis, thereby effectively improving wound healing.
